iUMNK88_1353: Glycerophospholipid Metabolism (part 2 of 2)
Organism: Escherichia coli UMNK88
246 reactions and 24 genes.

- 2-Acyl-sn-glycero-3-phosphoglycerol (n-C18:0) + ATP + Octadecanoate (n-C18:0) → AMP + Phosphatidylglycerol (dioctadecanoyl, n-C18:0) + Diphosphate in the cytosol. 2-acyl-glycerophospho-glycerol acyltransferase (n-C18:0), encoded by UMNK88_3521.
- Acetol cytosol + H+ + Nicotinamide adenine dinucleotide - reduced → (R)-Propane-1,2-diol + Nicotinamide adenine dinucleotide in the cytosol. Aldose reductase (acetol), encoded by UMNK88_4784.
- Sn-Glycero-3-phosphocholine + H2O → Choline + Glycerol 3-phosphate + H+ in the cytosol. Glycerophosphodiester phosphodiesterase (Glycerophosphocholine) (EC 3.1.4.46, 3.1.4.2), encoded by UMNK88_4216.
- Sn-Glycero-3-phosphocholine + H2O → Choline + Glycerol 3-phosphate + H+ in the periplasm. Glycerophosphodiester phosphodiesterase (Glycerophosphocholine) (EC 3.1.4.46, 3.1.4.2), encoded by UMNK88_2788.
- Glycerophosphoserine + H2O → Glycerol 3-phosphate + H+ + L-Serine in the cytosol. Glycerophosphodiester phosphodiesterase (Glycerophosphoserine) (EC 3.1.4.46), encoded by UMNK88_4216.
- Glycerophosphoserine + H2O → Glycerol 3-phosphate + H+ + L-Serine in the periplasm. Glycerophosphodiester phosphodiesterase (Glycerophosphoserine) (EC 3.1.4.46), encoded by UMNK88_2788.
- Sn-Glycero-3-phospho-1-inositol + H2O → Glycerol 3-phosphate + H+ + Myo-Inositol in the cytosol. Glycerophosphodiester phosphodiesterase (Glycerophosphoinositol) (EC 3.1.4.44), encoded by UMNK88_4216.
- Sn-Glycero-3-phospho-1-inositol + H2O → Glycerol 3-phosphate + H+ + Myo-Inositol in the periplasm. Glycerophosphodiester phosphodiesterase (Glycerophosphoinositol) (EC 3.1.4.44), encoded by UMNK88_2788.
- 2-dodecanoyl-sn-glycerol 3-phosphate + H2O → Dodecanoate (n-C12:0) + Glycerol 3-phosphate + 2 H+ in the cytosol. Lysophospholipase L2 (2-acylglycerophosphotidate, n-C12:0) (EC 3.1.1.5), encoded by UMNK88_4638.
- 2-tetradecanoyl-sn-glycerol 3-phosphate + H2O → Glycerol 3-phosphate + 2 H+ + Tetradecanoate (n-C14:0) in the cytosol. Lysophospholipase L2 (2-acylglycerophosphotidate, n-C14:0) (EC 3.1.1.5), encoded by UMNK88_4638.
- 2-tetradec-7-enoyl-sn-glycerol 3-phosphate + H2O → Glycerol 3-phosphate + 2 H+ + Tetradecenoate (n-C14:1) in the cytosol. Lysophospholipase L2 (2-acylglycerophosphotidate, n-C14:1) (EC 3.1.1.5), encoded by UMNK88_4638.
- 2-hexadecanoyl-sn-glycerol 3-phosphate + H2O → Glycerol 3-phosphate + 2 H+ + Hexadecanoate (n-C16:0) in the cytosol. Lysophospholipase L2 (2-acylglycerophosphotidate, n-C16:0) (EC 3.1.1.5), encoded by UMNK88_4638.
- 2-hexadec-9-enoyl-sn-glycerol 3-phosphate + H2O → Glycerol 3-phosphate + 2 H+ + Hexadecenoate (n-C16:1) in the cytosol. Lysophospholipase L2 (2-acylglycerophosphotidate, n-C16:1), encoded by UMNK88_4638.
- 2-octadecanoyl-sn-glycerol 3-phosphate + H2O → Glycerol 3-phosphate + 2 H+ + Octadecanoate (n-C18:0) in the cytosol. Lysophospholipase L2 (2-acylglycerophosphotidate, n-C18:0) (EC 3.1.1.5), encoded by UMNK88_4638.
- 2-octadec-11-enoyl-sn-glycerol 3-phosphate + H2O → Glycerol 3-phosphate + 2 H+ + Octadecenoate (n-C18:1) in the cytosol. Lysophospholipase L2 (2-acylglycerophosphotidate, n-C18:1), encoded by UMNK88_4638.
- 2-Acyl-sn-glycero-3-phosphoethanolamine (n-C12:0) + H2O → Dodecanoate (n-C12:0) + Sn-Glycero-3-phosphoethanolamine + H+ in the cytosol. Lysophospholipase L2 (2-acylglycerophosphoethanolamine, n-C12:0), encoded by UMNK88_4638.
- 2-Acyl-sn-glycero-3-phosphoethanolamine (n-C14:0) + H2O → Sn-Glycero-3-phosphoethanolamine + H+ + Tetradecanoate (n-C14:0) in the cytosol. Lysophospholipase L2 (2-acylglycerophosphoethanolamine, n-C14:0), encoded by UMNK88_4638.
- 2-Acyl-sn-glycero-3-phosphoethanolamine (n-C14:1) + H2O → Sn-Glycero-3-phosphoethanolamine + H+ + Tetradecenoate (n-C14:1) in the cytosol. Lysophospholipase L2 (2-acylglycerophosphoethanolamine, n-C14:1), encoded by UMNK88_4638.
- 2-Acyl-sn-glycero-3-phosphoethanolamine (n-C16:0) + H2O → Sn-Glycero-3-phosphoethanolamine + H+ + Hexadecanoate (n-C16:0) in the cytosol. Lysophospholipase L2 (2-acylglycerophosphoethanolamine, n-C16:0) (EC 3.1.1.5), encoded by UMNK88_4638.
- 2-Acyl-sn-glycero-3-phosphoethanolamine (n-C16:1) + H2O → Sn-Glycero-3-phosphoethanolamine + H+ + Hexadecenoate (n-C16:1) in the cytosol. Lysophospholipase L2 (2-acylglycerophosphoethanolamine, n-C16:1), encoded by UMNK88_4638.
- 2-Acyl-sn-glycero-3-phosphoethanolamine (n-C18:0) + H2O → Sn-Glycero-3-phosphoethanolamine + H+ + Octadecanoate (n-C18:0) in the cytosol. Lysophospholipase L2 (2-acylglycerophosphoethanolamine, n-C18:0) (EC 3.1.1.5), encoded by UMNK88_4638.
- 2-Acyl-sn-glycero-3-phosphoethanolamine (n-C18:1) + H2O → Sn-Glycero-3-phosphoethanolamine + H+ + Octadecenoate (n-C18:1) in the cytosol. Lysophospholipase L2 (2-acylglycerophosphoethanolamine, n-C18:1), encoded by UMNK88_4638.
- 2-Acyl-sn-glycero-3-phosphoglycerol (n-C12:0) + H2O → Dodecanoate (n-C12:0) + Glycerophosphoglycerol + H+ in the cytosol. Lysophospholipase L2 (2-acylglycerophosphoglycerol, n-C12:0), encoded by UMNK88_4638.
- 2-Acyl-sn-glycero-3-phosphoglycerol (n-C14:0) + H2O → Glycerophosphoglycerol + H+ + Tetradecanoate (n-C14:0) in the cytosol. Lysophospholipase L2 (2-acylglycerophosphoglycerol, n-C14:0), encoded by UMNK88_4638.
- 2-Acyl-sn-glycero-3-phosphoglycerol (n-C14:1) + H2O → Glycerophosphoglycerol + H+ + Tetradecenoate (n-C14:1) in the cytosol. Lysophospholipase L2 (2-acylglycerophosphoglycerol, n-C14:1), encoded by UMNK88_4638.
- 2-Acyl-sn-glycero-3-phosphoglycerol (n-C16:0) + H2O → Glycerophosphoglycerol + H+ + Hexadecanoate (n-C16:0) in the cytosol. Lysophospholipase L2 (2-acylglycerophosphoglycerol, n-C16:0), encoded by UMNK88_4638.
- 2-Acyl-sn-glycero-3-phosphoglycerol (n-C16:1) + H2O → Glycerophosphoglycerol + H+ + Hexadecenoate (n-C16:1) in the cytosol. Lysophospholipase L2 (2-acylglycerophosphoglycerol, n-C16:1), encoded by UMNK88_4638.
- 2-Acyl-sn-glycero-3-phosphoglycerol (n-C18:0) + H2O → Glycerophosphoglycerol + H+ + Octadecanoate (n-C18:0) in the cytosol. Lysophospholipase L2 (2-acylglycerophosphoglycerol, n-C18:0), encoded by UMNK88_4638.
- 2-Acyl-sn-glycero-3-phosphoglycerol (n-C18:1) + H2O → Glycerophosphoglycerol + H+ + Octadecenoate (n-C18:1) in the cytosol. Lysophospholipase L2 (2-acylglycerophosphoglycerol, n-C18:1), encoded by UMNK88_4638.
- H2O + Phosphatidylglycerophosphate (didodecanoyl, n-C12:0) → Phosphatidylglycerol (didodecanoyl, n-C12:0) + Phosphate in the periplasm. Phosphatidylglycerol phosphate phosphatase (periplasm, n-C14:0) (EC 3.1.3.27), encoded by UMNK88_468 or UMNK88_1609.
- 2 Phosphatidylglycerol (didodecanoyl, n-C12:0) ⇌ Cardiolipin (tetradodecanoyl, n-C12:0) + Glycerol in the periplasm. Cardiolipin synthase (periplasmic, n-C12:0), encoded by UMNK88_829 or UMNK88_1569.
- Cardiolipin (tetradodecanoyl, n-C12:0) + H2O → H+ + 1,2-didodecanoyl-sn-glycerol 3-phosphate + Phosphatidylglycerol (didodecanoyl, n-C12:0) in the periplasm. Cardiolipin hydrolase (periplasm, n-C12:0), no gene assigned.
- H2O + 1,2-didodecanoyl-sn-glycerol 3-phosphate → 2-dodecanoyl-sn-glycerol 3-phosphate + Dodecanoate (n-C12:0) in the periplasm. Phospholipase A1 (phosphatidate, n-C12:0) (periplasm) (EC 3.1.1.32), encoded by UMNK88_4634.
- H2O + 1,2-didodecanoyl-sn-glycerol 3-phosphate → 1-dodecanoyl-sn-glycerol 3-phosphate + Dodecanoate (n-C12:0) + H+ in the periplasm. Phospholipase A2 (phosphatidate, n-C12:0) (periplasm) (EC 3.1.1.4), encoded by UMNK88_4634.
- 1-dodecanoyl-sn-glycerol 3-phosphate + H2O → Dodecanoate (n-C12:0) + Glycerol 3-phosphate + H+ in the periplasm. Lysophospholipase L1 (2-acylglycerophosphotidate, n-C12:0) (periplasm) (EC 3.1.1.5), encoded by UMNK88_547.
- H2O + 1,2-didodecanoyl-sn-glycerol 3-phosphate → 1,2-Diacyl-sn-glycerol (didodecanoyl, n-C12:0) + Phosphate in the periplasm. Phosphatidate phosphatase (periplasmic, n-C12:0), encoded by UMNK88_1609.
- H2O + Phosphatidylglycerol (didodecanoyl, n-C12:0) → 2-Acyl-sn-glycero-3-phosphoglycerol (n-C12:0) + Dodecanoate (n-C12:0) + H+ in the periplasm. Phospholipase A1 (phosphatidylglycerol, n-C12:0) (periplasm), encoded by UMNK88_4634.
- H2O + Phosphatidylglycerol (didodecanoyl, n-C12:0) → 1-Acyl-sn-glycero-3-phosphoglycerol (n-C12:0) + Dodecanoate (n-C12:0) + H+ in the periplasm. Phospholipase A2 (phosphatidylglycerol, n-C12:0) (periplasm), encoded by UMNK88_4634.
- 1-Acyl-sn-glycero-3-phosphoglycerol (n-C12:0) + H2O → Dodecanoate (n-C12:0) + Glycerophosphoglycerol + H+ in the periplasm. Lysophospholipase L1 (2-acylglycerophosphoglycerol, n-C12:0) (periplasm), encoded by UMNK88_547.
- Glycerophosphoglycerol + H2O → Glycerol 3-phosphate + Glycerol + H+ in the periplasm. Glycerophosphodiester phosphodiesterase (Glycerophosphoglycerol) (EC 3.1.4.46), encoded by UMNK88_2788.
- 2 Phosphatidylglycerol (ditetradecanoyl, n-C14:0) ⇌ Cardiolipin (tetratetradecanoyl, n-C14:0) + Glycerol in the periplasm. Cardiolipin synthase (periplasmic, n-C14:0), encoded by UMNK88_1569 or UMNK88_829.
- Cardiolipin (tetratetradecanoyl, n-C14:0) + H2O → H+ + 1,2-ditetradecanoyl-sn-glycerol 3-phosphate + Phosphatidylglycerol (ditetradecanoyl, n-C14:0) in the periplasm. Cardiolipin hydrolase (periplasm, n-C14:0), no gene assigned.
- H2O + 1,2-ditetradecanoyl-sn-glycerol 3-phosphate → 2-tetradecanoyl-sn-glycerol 3-phosphate + Tetradecanoate (n-C14:0) in the periplasm. Phospholipase A1 (phosphatidate, n-C14:0) (periplasm) (EC 3.1.1.32), encoded by UMNK88_4634.
- H2O + 1,2-ditetradecanoyl-sn-glycerol 3-phosphate → 1-tetradecanoyl-sn-glycerol 3-phosphate + H+ + Tetradecanoate (n-C14:0) in the periplasm. Phospholipase A2 (phosphatidate, n-C14:0) (periplasm) (EC 3.1.1.4), encoded by UMNK88_4634.
- 1-tetradecanoyl-sn-glycerol 3-phosphate + H2O → Glycerol 3-phosphate + H+ + Tetradecanoate (n-C14:0) in the periplasm. Lysophospholipase L1 (2-acylglycerophosphotidate, n-C14:0) (periplasm) (EC 3.1.1.5), encoded by UMNK88_547.
- H2O + 1,2-ditetradecanoyl-sn-glycerol 3-phosphate → 1,2-Diacyl-sn-glycerol (ditetradecanoyl, n-C14:0) + Phosphate in the periplasm. Phosphatidate phosphatase (periplasmic, n-C14:0), encoded by UMNK88_1609.
- H2O + Phosphatidylglycerol (ditetradecanoyl, n-C14:0) → 2-Acyl-sn-glycero-3-phosphoglycerol (n-C14:0) + H+ + Tetradecanoate (n-C14:0) in the periplasm. Phospholipase A1 (phosphatidylglycerol, n-C14:0) (periplasm), encoded by UMNK88_4634.
- H2O + Phosphatidylglycerol (ditetradecanoyl, n-C14:0) → 1-Acyl-sn-glycero-3-phosphoglycerol (n-C14:0) + H+ + Tetradecanoate (n-C14:0) in the periplasm. Phospholipase A2 (phosphatidylglycerol, n-C14:0) (periplasm), encoded by UMNK88_4634.
- 1-Acyl-sn-glycero-3-phosphoglycerol (n-C14:0) + H2O → Glycerophosphoglycerol + H+ + Tetradecanoate (n-C14:0) in the periplasm. Lysophospholipase L1 (2-acylglycerophosphoglycerol, n-C14:0) (periplasm), encoded by UMNK88_547.
- 2 Phosphatidylglycerol (ditetradec-7-enoyl, n-C14:1) ⇌ Cardiolipin (tetratetradec-7-enoyl, n-C14:1) + Glycerol in the periplasm. Cardiolipin synthase (periplasmic, n-C14:1), encoded by UMNK88_829 or UMNK88_1569.
- Cardiolipin (tetratetradec-7-enoyl, n-C14:1) + H2O → H+ + 1,2-ditetradec-7-enoyl-sn-glycerol 3-phosphate + Phosphatidylglycerol (ditetradec-7-enoyl, n-C14:1) in the periplasm. Cardiolipin hydrolase (periplasm, n-C14:1), no gene assigned.
- H2O + 1,2-ditetradec-7-enoyl-sn-glycerol 3-phosphate → 2-tetradec-7-enoyl-sn-glycerol 3-phosphate + Tetradecenoate (n-C14:1) in the periplasm. Phospholipase A1 (phosphatidate, n-C14:1) (periplasm) (EC 3.1.1.32), encoded by UMNK88_4634.
- H2O + 1,2-ditetradec-7-enoyl-sn-glycerol 3-phosphate → 1-tetradec-7-enoyl-sn-glycerol 3-phosphate + H+ + Tetradecenoate (n-C14:1) in the periplasm. Phospholipase A2 (phosphatidate, n-C14:1) (periplasm) (EC 3.1.1.4), encoded by UMNK88_4634.
- 1-tetradec-7-enoyl-sn-glycerol 3-phosphate + H2O → Glycerol 3-phosphate + H+ + Tetradecenoate (n-C14:1) in the periplasm. Lysophospholipase L1 (2-acylglycerophosphotidate, n-C14:1) (periplasm) (EC 3.1.1.5), encoded by UMNK88_547.
- H2O + 1,2-ditetradec-7-enoyl-sn-glycerol 3-phosphate → 1,2-Diacyl-sn-glycerol (ditetradec-7-enoyl, n-C14:1) + Phosphate in the periplasm. Phosphatidate phosphatase (periplasmic, n-C14:1), encoded by UMNK88_1609.
- H2O + Phosphatidylglycerol (ditetradec-7-enoyl, n-C14:1) → 2-Acyl-sn-glycero-3-phosphoglycerol (n-C14:1) + H+ + Tetradecenoate (n-C14:1) in the periplasm. Phospholipase A1 (phosphatidylglycerol, n-C14:1) (periplasm), encoded by UMNK88_4634.
- H2O + Phosphatidylglycerol (ditetradec-7-enoyl, n-C14:1) → 1-Acyl-sn-glycero-3-phosphoglycerol (n-C14:1) + H+ + Tetradecenoate (n-C14:1) in the periplasm. Phospholipase A2 (phosphatidylglycerol, n-C14:1) (periplasm), encoded by UMNK88_4634.
- 1-Acyl-sn-glycero-3-phosphoglycerol (n-C14:1) + H2O → Glycerophosphoglycerol + H+ + Tetradecenoate (n-C14:1) in the periplasm. Lysophospholipase L1 (2-acylglycerophosphoglycerol, n-C14:1) (periplasm), encoded by UMNK88_547.
- 2 Phosphatidylglycerol (dihexadecanoyl, n-C16:0) ⇌ Cardiolipin (tetrahexadecanoyl, n-C16:0) + Glycerol in the periplasm. Cardiolipin synthase (periplasmic, n-C16:0), encoded by UMNK88_829 or UMNK88_1569.
- Cardiolipin (tetrahexadecanoyl, n-C16:0) + H2O → H+ + 1,2-dihexadecanoyl-sn-glycerol 3-phosphate + Phosphatidylglycerol (dihexadecanoyl, n-C16:0) in the periplasm. Cardiolipin hydrolase (periplasm, n-C16:0), no gene assigned.
- H2O + 1,2-dihexadecanoyl-sn-glycerol 3-phosphate → 2-hexadecanoyl-sn-glycerol 3-phosphate + Hexadecanoate (n-C16:0) in the periplasm. Phospholipase A1 (phosphatidate, n-C16:0) (periplasm) (EC 3.1.1.32), encoded by UMNK88_4634.
- H2O + 1,2-dihexadecanoyl-sn-glycerol 3-phosphate → 1-hexadecanoyl-sn-glycerol 3-phosphate + H+ + Hexadecanoate (n-C16:0) in the periplasm. Phospholipase A2 (phosphatidate, n-C16:0) (periplasm) (EC 3.1.1.4), encoded by UMNK88_4634.
- 1-hexadecanoyl-sn-glycerol 3-phosphate + H2O → Glycerol 3-phosphate + H+ + Hexadecanoate (n-C16:0) in the periplasm. Lysophospholipase L1 (2-acylglycerophosphotidate, n-C16:0) (periplasm) (EC 3.1.1.5), encoded by UMNK88_547.
- H2O + 1,2-dihexadecanoyl-sn-glycerol 3-phosphate → 1,2-Diacyl-sn-glycerol (dihexadecanoyl, n-C16:0) + Phosphate in the periplasm. Phosphatidate phosphatase (periplasmic, n-C16:0) (EC 3.1.3.4), encoded by UMNK88_1609.
- H2O + Phosphatidylglycerol (dihexadecanoyl, n-C16:0) → 2-Acyl-sn-glycero-3-phosphoglycerol (n-C16:0) + H+ + Hexadecanoate (n-C16:0) in the periplasm. Phospholipase A1 (phosphatidylglycerol, n-C16:0) (periplasm), encoded by UMNK88_4634.
- H2O + Phosphatidylglycerol (dihexadecanoyl, n-C16:0) → 1-Acyl-sn-glycero-3-phosphoglycerol (n-C16:0) + H+ + Hexadecanoate (n-C16:0) in the periplasm. Phospholipase A2 (phosphatidylglycerol, n-C16:0) (periplasm), encoded by UMNK88_4634.
- 1-Acyl-sn-glycero-3-phosphoglycerol (n-C16:0) + H2O → Glycerophosphoglycerol + H+ + Hexadecanoate (n-C16:0) in the periplasm. Lysophospholipase L1 (2-acylglycerophosphoglycerol, n-C16:0) (periplasm), encoded by UMNK88_547.
- 2 Phosphatidylglycerol (dihexadec-9-enoyl, n-C16:1) ⇌ Cardiolipin (tetrahexadec-9-enoyl, n-C16:1) + Glycerol in the periplasm. Cardiolipin synthase (periplasmic, n-C16:1), encoded by UMNK88_1569 or UMNK88_829.
- Cardiolipin (tetrahexadec-9-enoyl, n-C16:1) + H2O → H+ + 1,2-dihexadec-9-enoyl-sn-glycerol 3-phosphate + Phosphatidylglycerol (dihexadec-9-enoyl, n-C16:1) in the periplasm. Cardiolipin hydrolase (periplasm, n-C16:1), no gene assigned.
- H2O + 1,2-dihexadec-9-enoyl-sn-glycerol 3-phosphate → 2-hexadec-9-enoyl-sn-glycerol 3-phosphate + Hexadecenoate (n-C16:1) in the periplasm. Phospholipase A1 (phosphatidate, n-C16:1) (periplasm), encoded by UMNK88_4634.
- H2O + 1,2-dihexadec-9-enoyl-sn-glycerol 3-phosphate → 1-hexadec-9-enoyl-sn-glycerol 3-phosphate + H+ + Hexadecenoate (n-C16:1) in the periplasm. Phospholipase A2 (phosphatidate, n-C16:1) (periplasm), encoded by UMNK88_4634.
- 1-hexadec-9-enoyl-sn-glycerol 3-phosphate + H2O → Glycerol 3-phosphate + H+ + Hexadecenoate (n-C16:1) in the periplasm. Lysophospholipase L1 (2-acylglycerophosphotidate, n-C16:1) (periplasm), encoded by UMNK88_547.
- H2O + 1,2-dihexadec-9-enoyl-sn-glycerol 3-phosphate → 1,2-Diacyl-sn-glycerol (dihexadec-9-enoyl, n-C16:1) + Phosphate in the periplasm. Phosphatidate phosphatase (periplasmic, n-C16:1), encoded by UMNK88_1609.
- H2O + Phosphatidylglycerol (dihexadec-9-enoyl, n-C16:1) → 2-Acyl-sn-glycero-3-phosphoglycerol (n-C16:1) + H+ + Hexadecenoate (n-C16:1) in the periplasm. Phospholipase A1 (phosphatidylglycerol, n-C16:1) (periplasm), encoded by UMNK88_4634.
- H2O + Phosphatidylglycerol (dihexadec-9-enoyl, n-C16:1) → 1-Acyl-sn-glycero-3-phosphoglycerol (n-C16:1) + H+ + Hexadecenoate (n-C16:1) in the periplasm. Phospholipase A2 (phosphatidylglycerol, n-C16:1) (periplasm), encoded by UMNK88_4634.
- 1-Acyl-sn-glycero-3-phosphoglycerol (n-C16:1) + H2O → Glycerophosphoglycerol + H+ + Hexadecenoate (n-C16:1) in the periplasm. Lysophospholipase L1 (2-acylglycerophosphoglycerol, n-C16:1) (periplasm), encoded by UMNK88_547.
- 2 Phosphatidylglycerol (dioctadecanoyl, n-C18:0) ⇌ Cardiolipin (tetraoctadecanoyl, n-C18:0) + Glycerol in the periplasm. Cardiolipin synthase (periplasmic, n-C18:0), encoded by UMNK88_829 or UMNK88_1569.
- Cardiolipin (tetraoctadecanoyl, n-C18:0) + H2O → H+ + 1,2-dioctadecanoyl-sn-glycerol 3-phosphate + Phosphatidylglycerol (dioctadecanoyl, n-C18:0) in the periplasm. Cardiolipin hydrolase (periplasm, n-C18:0), no gene assigned.
- H2O + 1,2-dioctadecanoyl-sn-glycerol 3-phosphate → 2-octadecanoyl-sn-glycerol 3-phosphate + Octadecanoate (n-C18:0) in the periplasm. Phospholipase A1 (phosphatidate, n-C18:0) (periplasm) (EC 3.1.1.32), encoded by UMNK88_4634.
- H2O + 1,2-dioctadecanoyl-sn-glycerol 3-phosphate → 1-octadecanoyl-sn-glycerol 3-phosphate + H+ + Octadecanoate (n-C18:0) in the periplasm. Phospholipase A2 (phosphatidate, n-C18:0) (periplasm) (EC 3.1.1.4), encoded by UMNK88_4634.
- 1-octadecanoyl-sn-glycerol 3-phosphate + H2O → Glycerol 3-phosphate + H+ + Octadecanoate (n-C18:0) in the periplasm. Lysophospholipase L1 (2-acylglycerophosphotidate, n-C18:0) (periplasm) (EC 3.1.1.5), encoded by UMNK88_547.
- H2O + 1,2-dioctadecanoyl-sn-glycerol 3-phosphate → 1,2-Diacyl-sn-glycerol (dioctadecanoyl, n-C18:0) + Phosphate in the periplasm. Phosphatidate phosphatase (periplasmic, n-C18:0), encoded by UMNK88_1609.
- H2O + Phosphatidylglycerol (dioctadecanoyl, n-C18:0) → 2-Acyl-sn-glycero-3-phosphoglycerol (n-C18:0) + H+ + Octadecanoate (n-C18:0) in the periplasm. Phospholipase A1 (phosphatidylglycerol, n-C18:0) (periplasm), encoded by UMNK88_4634.
- H2O + Phosphatidylglycerol (dioctadecanoyl, n-C18:0) → 1-Acyl-sn-glycero-3-phosphoglycerol (n-C18:0) + H+ + Octadecanoate (n-C18:0) in the periplasm. Phospholipase A2 (phosphatidylglycerol, n-C18:0) (periplasm), encoded by UMNK88_4634.
- 1-Acyl-sn-glycero-3-phosphoglycerol (n-C18:0) + H2O → Glycerophosphoglycerol + H+ + Octadecanoate (n-C18:0) in the periplasm. Lysophospholipase L1 (2-acylglycerophosphoglycerol, n-C18:0) (periplasm), encoded by UMNK88_547.
- 2 Phosphatidylglycerol (dioctadec-11-enoyl, n-C18:1) ⇌ Cardiolipin (tetraoctadec-11-enoyl, n-C18:1) + Glycerol in the periplasm. Cardiolipin synthase (periplasmic, n-C18:1), encoded by UMNK88_829 or UMNK88_1569.
- Cardiolipin (tetraoctadec-11-enoyl, n-C18:1) + H2O → H+ + 1,2-dioctadec-11-enoyl-sn-glycerol 3-phosphate + Phosphatidylglycerol (dioctadec-11-enoyl, n-C18:1) in the periplasm. Cardiolipin hydrolase (periplasm, n-C18:1), no gene assigned.
- H2O + 1,2-dioctadec-11-enoyl-sn-glycerol 3-phosphate → 2-octadec-11-enoyl-sn-glycerol 3-phosphate + Octadecenoate (n-C18:1) in the periplasm. Phospholipase A1 (phosphatidate, n-C18:1) (periplasm), encoded by UMNK88_4634.
- H2O + 1,2-dioctadec-11-enoyl-sn-glycerol 3-phosphate → 1-octadec-11-enoyl-sn-glycerol 3-phosphate + H+ + Octadecenoate (n-C18:1) in the periplasm. Phospholipase A2 (phosphatidate, n-C18:1) (periplasm), encoded by UMNK88_4634.
- 1-octadec-11-enoyl-sn-glycerol 3-phosphate + H2O → Glycerol 3-phosphate + H+ + Octadecenoate (n-C18:1) in the periplasm. Lysophospholipase L1 (2-acylglycerophosphotidate, n-C18:1) (periplasm), encoded by UMNK88_547.
- H2O + 1,2-dioctadec-11-enoyl-sn-glycerol 3-phosphate → 1,2-Diacyl-sn-glycerol (dioctadec-11-enoyl, n-C18:1) + Phosphate in the periplasm. Phosphatidate phosphatase (periplasmic, n-C18:1), encoded by UMNK88_1609.
- H2O + Phosphatidylglycerol (dioctadec-11-enoyl, n-C18:1) → 2-Acyl-sn-glycero-3-phosphoglycerol (n-C18:1) + H+ + Octadecenoate (n-C18:1) in the periplasm. Phospholipase A1 (phosphatidylglycerol, n-C18:1) (periplasm), encoded by UMNK88_4634.
- H2O + Phosphatidylglycerol (dioctadec-11-enoyl, n-C18:1) → 1-Acyl-sn-glycero-3-phosphoglycerol (n-C18:1) + H+ + Octadecenoate (n-C18:1) in the periplasm. Phospholipase A2 (phosphatidylglycerol, n-C18:1) (periplasm), encoded by UMNK88_4634.
- 1-Acyl-sn-glycero-3-phosphoglycerol (n-C18:1) + H2O → Glycerophosphoglycerol + H+ + Octadecenoate (n-C18:1) in the periplasm. Lysophospholipase L1 (2-acylglycerophosphoglycerol, n-C18:1) (periplasm), encoded by UMNK88_547.
- H2O + Phosphatidylglycerophosphate (ditetradecanoyl, n-C14:0) → Phosphatidylglycerol (ditetradecanoyl, n-C14:0) + Phosphate in the periplasm. Phosphatidylglycerol phosphate phosphatase (periplasm, n-C14:0), encoded by UMNK88_468 or UMNK88_1609.
- H2O + Phosphatidylglycerophosphate (ditetradec-7-enoyl, n-C14:1) → Phosphatidylglycerol (ditetradec-7-enoyl, n-C14:1) + Phosphate in the periplasm. Phosphatidylglycerol phosphate phosphatase (periplasm, n-C14:1), encoded by UMNK88_468 or UMNK88_1609.
- H2O + Phosphatidylglycerophosphate (dihexadecanoyl, n-C16:0) → Phosphatidylglycerol (dihexadecanoyl, n-C16:0) + Phosphate in the periplasm. Phosphatidylglycerol phosphate phosphatase (periplasm, n-C16:0) (EC 3.1.3.27), encoded by UMNK88_468 or UMNK88_1609.
- H2O + Phosphatidylglycerophosphate (dihexadec-9-enoyl, n-C16:1) → Phosphatidylglycerol (dihexadec-9-enoyl, n-C16:1) + Phosphate in the periplasm. Phosphatidylglycerol phosphate phosphatase (periplasm, n-C16:1) (EC 3.1.3.27), encoded by UMNK88_468 or UMNK88_1609.
- H2O + Phosphatidylglycerophosphate (dioctadecanoyl, n-C18:0) → Phosphatidylglycerol (dioctadecanoyl, n-C18:0) + Phosphate in the periplasm. Phosphatidylglycerol phosphate phosphatase (periplasm, n-C18:0) (EC 3.1.3.27), encoded by UMNK88_468 or UMNK88_1609.
- H2O + Phosphatidylglycerophosphate (dioctadec-11-enoyl, n-C18:1) → Phosphatidylglycerol (dioctadec-11-enoyl, n-C18:1) + Phosphate in the periplasm. Phosphatidylglycerol phosphate phosphatase (periplasm, n-C18:1) (EC 3.1.3.27), encoded by UMNK88_468 or UMNK88_1609.
- H2O + Phosphatidylethanolamine (didodecanoyl, n-C12:0) → 2-Acyl-sn-glycero-3-phosphoethanolamine (n-C12:0) + Dodecanoate (n-C12:0) + H+ in the periplasm. Phospholipase A1 (phosphatidylethanolamine, n-C12:0) (periplasm), encoded by UMNK88_4634.
- H2O + Phosphatidylethanolamine (ditetradecanoyl, n-C14:0) → 2-Acyl-sn-glycero-3-phosphoethanolamine (n-C14:0) + H+ + Tetradecanoate (n-C14:0) in the periplasm. Phospholipase A1 (phosphatidylethanolamine, n-C14:0) (periplasm), encoded by UMNK88_4634.
- H2O + Phosphatidylethanolamine (ditetradec-7-enoyl, n-C14:1) → 2-Acyl-sn-glycero-3-phosphoethanolamine (n-C14:1) + H+ + Tetradecenoate (n-C14:1) in the periplasm. Phospholipase A1 (phosphatidylethanolamine, n-C14:1) (periplasm), encoded by UMNK88_4634.
- H2O + Phosphatidylethanolamine (dihexadecanoyl, n-C16:0) → 2-Acyl-sn-glycero-3-phosphoethanolamine (n-C16:0) + H+ + Hexadecanoate (n-C16:0) in the periplasm. Phospholipase A1 (phosphatidylethanolamine, n-C16:0) (periplasm) (EC 3.1.1.32), encoded by UMNK88_4634.
- H2O + Phosphatidylethanolamine (dihexadec-9enoyl, n-C16:1) → 2-Acyl-sn-glycero-3-phosphoethanolamine (n-C16:1) + H+ + Hexadecenoate (n-C16:1) in the periplasm. Phospholipase A1 (phosphatidylethanolamine, n-C16:1) (periplasm), encoded by UMNK88_4634.
- H2O + Phosphatidylethanolamine (dioctadecanoyl, n-C18:0) → 2-Acyl-sn-glycero-3-phosphoethanolamine (n-C18:0) + H+ + Octadecanoate (n-C18:0) in the periplasm. Phospholipase A1 (phosphatidylethanolamine, n-C18:0) (periplasm) (EC 3.1.1.32), encoded by UMNK88_4634.
- H2O + Phosphatidylethanolamine (dioctadec-11-enoyl, n-C18:1) → 2-Acyl-sn-glycero-3-phosphoethanolamine (n-C18:1) + H+ + Octadecenoate (n-C18:1) in the periplasm. Phospholipase A1 (phosphatidylethanolamine, n-C18:1) (periplasm), encoded by UMNK88_4634.
- H2O + Phosphatidylethanolamine (didodecanoyl, n-C12:0) → 1-Acyl-sn-glycero-3-phosphoethanolamine (n-C12:0) + Dodecanoate (n-C12:0) + H+ in the periplasm. Phospholipase A2 (phosphatidylethanolamine, n-C12:0) (periplasm), encoded by UMNK88_4634.
- 1-Acyl-sn-glycero-3-phosphoethanolamine (n-C12:0) + H2O → Dodecanoate (n-C12:0) + Sn-Glycero-3-phosphoethanolamine + H+ in the periplasm. Lysophospholipase L1 (2-acylglycerophosphoethanolamine, n-C12:0) (periplasm), encoded by UMNK88_547.
- Sn-Glycero-3-phosphoethanolamine + H2O → Ethanolamine + Glycerol 3-phosphate + H+ in the periplasm. Glycerophosphodiester phosphodiesterase (Glycerophosphoethanolamine) (EC 3.1.4.46, 3.1.4.2), encoded by UMNK88_2788.
- H2O + Phosphatidylethanolamine (ditetradecanoyl, n-C14:0) → 1-Acyl-sn-glycero-3-phosphoethanolamine (n-C14:0) + H+ + Tetradecanoate (n-C14:0) in the periplasm. Phospholipase A2 (phosphatidylethanolamine, n-C14:0) (periplasm), encoded by UMNK88_4634.
- 1-Acyl-sn-glycero-3-phosphoethanolamine (n-C14:0) + H2O → Sn-Glycero-3-phosphoethanolamine + H+ + Tetradecanoate (n-C14:0) in the periplasm. Lysophospholipase L1 (2-acylglycerophosphoethanolamine, n-C14:0) (periplasm), encoded by UMNK88_547.
- H2O + Phosphatidylethanolamine (ditetradec-7-enoyl, n-C14:1) → 1-Acyl-sn-glycero-3-phosphoethanolamine (n-C14:1) + H+ + Tetradecenoate (n-C14:1) in the periplasm. Phospholipase A2 (phosphatidylethanolamine, n-C14:1) (periplasm), encoded by UMNK88_4634.
- 1-Acyl-sn-glycero-3-phosphoethanolamine (n-C14:1) + H2O → Sn-Glycero-3-phosphoethanolamine + H+ + Tetradecenoate (n-C14:1) in the periplasm. Lysophospholipase L1 (2-acylglycerophosphoethanolamine, n-C14:1) (periplasm), encoded by UMNK88_547.
- H2O + Phosphatidylethanolamine (dihexadecanoyl, n-C16:0) → 1-Acyl-sn-glycero-3-phosphoethanolamine (n-C16:0) + H+ + Hexadecanoate (n-C16:0) in the periplasm. Phospholipase A2 (phosphatidylethanolamine, n-C16:0) (periplasm), encoded by UMNK88_4634.
- 1-Acyl-sn-glycero-3-phosphoethanolamine (n-C16:0) + H2O → Sn-Glycero-3-phosphoethanolamine + H+ + Hexadecanoate (n-C16:0) in the periplasm. Lysophospholipase L1 (2-acylglycerophosphoethanolamine, n-C16:0) (periplasm), encoded by UMNK88_547.
- H2O + Phosphatidylethanolamine (dihexadec-9enoyl, n-C16:1) → 1-Acyl-sn-glycero-3-phosphoethanolamine (n-C16:1) + H+ + Hexadecenoate (n-C16:1) in the periplasm. Phospholipase A2 (phosphatidylethanolamine, n-C16:1) (periplasm), encoded by UMNK88_4634.
- 1-Acyl-sn-glycero-3-phosphoethanolamine (n-C16:1) + H2O → Sn-Glycero-3-phosphoethanolamine + H+ + Hexadecenoate (n-C16:1) in the periplasm. Lysophospholipase L1 (2-acylglycerophosphoethanolamine, n-C16:1) (periplasm), encoded by UMNK88_547.
- H2O + Phosphatidylethanolamine (dioctadecanoyl, n-C18:0) → 1-Acyl-sn-glycero-3-phosphoethanolamine (n-C18:0) + H+ + Octadecanoate (n-C18:0) in the periplasm. Phospholipase A2 (phosphatidylethanolamine, n-C18:0) (periplasm), encoded by UMNK88_4634.
- 1-Acyl-sn-glycero-3-phosphoethanolamine (n-C18:0) + H2O → Sn-Glycero-3-phosphoethanolamine + H+ + Octadecanoate (n-C18:0) in the periplasm. Lysophospholipase L1 (2-acylglycerophosphoethanolamine, n-C18:0) (periplasm), encoded by UMNK88_547.
- H2O + Phosphatidylethanolamine (dioctadec-11-enoyl, n-C18:1) → 1-Acyl-sn-glycero-3-phosphoethanolamine (n-C18:1) + H+ + Octadecenoate (n-C18:1) in the periplasm. Phospholipase A2 (phosphatidylethanolamine, n-C18:1) (periplasm), encoded by UMNK88_4634.
- 1-Acyl-sn-glycero-3-phosphoethanolamine (n-C18:1) + H2O → Sn-Glycero-3-phosphoethanolamine + H+ + Octadecenoate (n-C18:1) in the periplasm. Lysophospholipase L1 (2-acylglycerophosphoethanolamine, n-C18:1) (periplasm), encoded by UMNK88_547.